Regulon: gabR regulon
Organism: Bacillus subtilis 168
Source: CoryneRegNet 7
Regulator gene: BSU_03890, transcriptional regulator (GntR/MocR family) with PLP binding site (GabR-GABA-PLP aldimine)

Targets (2):
Operon starting at BSU_03900
  - gabT (BSU_03900), 4-aminobutyrate aminotransferase: experimental (DBTBS), PMID 12123465
- gabR (BSU_03890), transcriptional regulator (GntR/MocR family) with PLP binding site (GabR-GABA-PLP aldimine): experimental (DBTBS), PMID 12123465
